Organism: Chloroherpeton thalassium (strain ATCC 35110 / GB-78)

Sub-pathway: AMP from ADP
Step 1 of 1: Adenylate kinase, gene adk (Ctha_1527), UniProt B3QS41, EC 2.7.4.3
  AMP + ATP = 2 ADP [RHEA:12973]
  Location: Cytoplasm
  Function: Catalyzes the reversible transfer of the terminal phosphate group between ATP and AMP. Plays an important role in cellular energy homeostasis and in adenine nucleotide metabolism.
  Evidence for the pathway: by sequence model

Pathway: AMP biosynthesis via salvage pathway (purine metabolism) in Chloroherpeton thalassium (strain ATCC 35110 / GB-78).
